A biochemical reaction

Equation
1-Haloalkane + H2O <=> Primary alcohol + Halide

Compounds
H2O (C00001, H2O)
Primary alcohol (C00226, CH3OR)
Halide (C00462, HX)
1-Haloalkane (C01872, CH2XR)

Substrate-product pairs
Primary alcohol / 1-Haloalkane (RC00698)

The reaction described above: 1-haloalkane halidohydrolase
KEGG reaction R02337

Enzymes
haloalkane dehalogenase (EC 3.8.1.5)

Comment
general reaction

Cross-references
RHEA: 19084
